Loss of Function of KMT2D in Kabuki Syndrome

Organism: Homo sapiens
Source: Reactome R-HSA-9944971

Loss of function mutations in histone-lysine-N-methyltransferase (KMT2D), an epigenetic modifier associated with active transcription, is the major cause of Kabuki syndrome, a rare disorder that affects 1 in 32,000 births (Ng et al. 2010). Kabuki syndrome is characterized by distinct facial features such as long palpebral fissures with eversion of the lateral third of the lower eyelid and short columella with depressed nasal tip, skeletal anomalies, intellectual disability, and postnatal growth deficiency (Kuroki et al. 1981, Niikawa et al. 1981). Besides Kabuki syndrome, germline mutations in KMT2D are associated with another rare multiple malformation syndrome characterized by branchial arch abnormalities, choanal atresia, athelia, hearing loss, and hypothyroidism (Cuvertino et al. 2020, Baldridge et al. 2020). Functionally characterized KMT2D mutations, as well as mutations occuring in the same residues, are annotated.
The pathway “Loss of Function of KMT2D in MLL4 Complex Formation in Kabuki Syndrome” describes KMT2D loss-of-function mutations reported in Kabuki syndrome that impair its ability to bind the WRAD complex.
PMID: 32083401, 20711175, 31949313, 7277097, 7277096

Parent pathway: Disorders of Developmental Biology
Contains the pathways:
- Loss of Function of KMT2D in MLL4 Complex Formation in Kabuki Syndrome

Members (sub-pathways included) (5): ASH2L, DPY30, KMT2D, RBBP5, WDR5